Reaction: H2O + N-Carbamyl-L-asparagine <-> NH3 + N-Carbamyl-L-aspartate (SABIO-RK)

Saccharomyces cerevisiae: asparaginase (EC 3.5.1.1).
  - H2O + N-Carbamyl-L-asparagine => N-Carbamyl-L-aspartate + NH3; pH 7, 25 °C; Km(N-Carbamyl-L-asparagine) 7e-05 M, Vmax 0.001317 mol s^-1 g^-1
  - H2O + N-Carbamyl-L-asparagine => N-Carbamyl-L-aspartate + NH3; rate law Michaelis-Menten; pH 7, 25 °C; Vmax 0.001317 mol s^-1 g^-1, Km(N-Carbamyl-L-asparagine) 7e-05 M